Organism: Homo sapiens

Regulation collected from pathway and interaction resources:
1. MAP2K1 (Dual specificity mitogen-activated protein kinase kinase 1) acts on [this gene product] [dbPTM; PMID 19460345]
2. AR (Androgen receptor) regulates transcription of [this gene product] [HTRIdb; PMID 20610535]
3. FOXP3 (Forkhead box protein P3) regulates transcription of [this gene product] [HTRIdb; PMID 20554955]
4. Phosphorylation at Ser586 by MAP2K1 [dbPTM; PMID 19460345]
5. Phosphorylation at Thr870 by MAP2K1 [dbPTM; PMID 19460345]

Intercellular roles and location: intracellular, transmembrane

Target: ZFYVE28
Identifier: Q9HCC9
Protein name: Lateral signaling target protein 2 homolog